Organism: Homo sapiens

Regulation collected from pathway and interaction resources:
- AR (Androgen receptor) regulates transcription of [this gene product] [HTRIdb; PMID 20610535]

Intercellular roles and location: plasma membrane, plasma membrane transmembrane, transmembrane, transmembrane predicted

Target: XG
Identifier: P55808
Protein name: Glycoprotein Xg